HTR1A (5-hydroxytryptamine (serotonin) receptor 1A)
Signalling relations curated in SPIKE. Organism: Homo sapiens.

Member of: Rhodopsin-alpha (family)